MNXR166441: quinoline 2-oxidoreductase

Reaction: 8-methylquinolin-2(1H)-one + AH2 = A + 8-methylquinoline + H2O
Not balanced or not checked.
EC numbers: 1.3.99.17 (quinoline 2-oxidoreductase)

The same reaction in each source database:
- Rhea 25936: 8-methylquinoline + A + H2O = 8-methylquinolin-2(1H)-one + AH2
